# macrophage erythroblast attacher
KEGG ortholog K18624
Symbol: MAEA, EMP

Functional classification:
* KEGG Orthology (KO) > Brite Hierarchies > Protein families: genetic information processing > Ubiquitin system
* KEGG Orthology (KO) > Brite Hierarchies > Protein families: signaling and cellular processes > Cytoskeleton proteins
* Ubiquitin system > Ubiquitin ligases (E3) > Multi subunit type E3 > CTLH complex
* Cytoskeleton proteins > Eukaryotic cytoskeleton proteins > Actin filaments / Microfilaments > Actin-binding proteins > Others

Genes in model organisms:
* Homo sapiens (human): MAEA
* Mus musculus (house mouse): Maea
* Drosophila melanogaster (fruit fly): Kaz
* Caenorhabditis elegans (nematode): maea-1
* Saccharomyces cerevisiae (budding yeast): FYV10
* Arabidopsis thaliana (thale cress): AT3G55070
* Rattus norvegicus (rat): Maea
* Danio rerio (zebrafish): maea
* Schizosaccharomyces pombe (fission yeast): gid9
* Oryza sativa japonica (Japanese rice): 4337882

References:
* Bala S et al. Emp is a component of the nuclear matrix of mammalian cells and undergoes dynamic rearrangements during cell division. Biochem Biophys Res Commun 342:1040-8 (2006) PMID:16510120
